CG31683, CG31683 gene product from transcript CG31683-RA (Drosophila melanogaster)

Lipid-related gene in the LIPID MAPS Proteome Database (LMP008835). Gene ID 261623. UniProt Q9Y168.

Synonyms: ['BcDNA:GH02384', 'Dmel\CG31683']
Map Location: 38C7-38C7
GO function: hydrolase activity (IEA); O-acyltransferase activity (IEA)
GO process: lipid metabolic process (IEA)
Domains: Alpha/Beta hydrolase fold; Lecithin:cholesterol/phospholipid:diacylglycerol acyltransferase